PNKD: innate immunity interactions
Curated in InnateDB. Organism: Homo sapiens.

- APP interacts with PNKD (physical association). protein array, PMID 21832049